Organism: Arabidopsis thaliana
Source: PlantGSEA

Genes (11):
- ABCB11 (P-glycoprotein 11)
- ABCB15 (ABC transporter family protein)
- BAN (NAD(P)-binding Rossmann-fold superfamily protein)
- GATL3 (galacturonosyltransferase-like 3)
- GATL7 (galacturonosyltransferase-like 7)
- LAX3 (uncharacterized protein)
- LGT8 (glucosyl transferase family 8)
- LGT9 (Nucleotide-diphospho-sugar transferases superfamily protein)
- MIOX2 (myo-inositol oxygenase 2)
- NAC102 (NAC domain containing protein 102)
- RSW10 (Ribose 5-phosphate isomerase, type A protein)

Set: CORTEX
PO:0005708 cortex
Collection: other
